RHEA:59020: 1,2,3-tri-(9Z,12Z)-octadecadienoylglycerol + H2O = di-(9Z,12Z)-octadecadienoylglycerol + (9Z,12Z)-octadecadienoate + H(+)

Left side:
- 1,2,3-tri-(9Z,12Z)-octadecadienoylglycerol [1,2,3-trilinoleoylglycerol]: CHEBI:75844; formula C57H98O6, charge 0; SMILES CCCCC/C=C\C/C=C\CCCCCCCC(=O)OCC(COC(=O)CCCCCCC/C=C\C/C=C\CCCCC)OC(=O)CCCCCCC/C=C\C/C=C\CCCCC
- H2O [water]: CHEBI:15377; formula H2O, charge 0; SMILES O
Right side:
- di-(9Z,12Z)-octadecadienoylglycerol [dilinoleoylglycerol]: CHEBI:138658; formula C39H68O5, charge 0; SMILES [1*]OC(CO[2*])COC(=O)CCCCCCC/C=C\C/C=C\CCCCC
- (9Z,12Z)-octadecadienoate [linoleate]: CHEBI:30245; formula C18H31O2, charge -1; SMILES CCCCC/C=C\C/C=C\CCCCCCCC(=O)[O-]
- H(+) [hydron]: CHEBI:15378; formula H, charge 1; SMILES [H+]
Reaction SMILES (left to right): CCCCC/C=C\C/C=C\CCCCCCCC(=O)OCC(COC(=O)CCCCCCC/C=C\C/C=C\CCCCC)OC(=O)CCCCCCC/C=C\C/C=C\CCCCC.[H]O[H]>>[1*]OC(CO[2*])COC(=O)CCCCCCC/C=C\C/C=C\CCCCC.CCCCC/C=C\C/C=C\CCCCCCCC(=O)[O-].[H+]
Status: approved, chemically balanced.
Gene Ontology function: GO:0004806 triacylglycerol lipase activity
Specific form of: a triacylglycerol + H2O = a diacylglycerol + a fatty acid + H(+) (RHEA:12044)

Literature: PMID:16473965
